Caption: In the PIP-bound state (OFF), lipid binding creates an optimal interface to stabilize and anchor the ordered CyD against the TMD, with key residues highlighted. In the absence of PI(3,5)P2 (ON), this interface is lost and the CyD becomes disengaged and dynamic. Within this apo state, loss of the stabilizing interactions allows for the substantial movement of the critical R helix observed in the PIP-free or Y715C mutant structures (R1 and R2). Whereas the Q-R helix in the R1 conformation is similar to the PIP-bound, inactive structure, in the R2 conformation the ion transport pathway becomes much more solvent-accessible. These two conformations may represent steps along the gating or the transport pathway
Paper: Mechanism of phosphoinositide regulation of lysosomal pH via inhibition of CLC-7. Jacob K. Hilton, et al. bioRxiv. 2025 Oct 02;NA(NA). PMC12621692, F6
Pathway figure: Proposed model of ClC-7 regulation by PI(3,5)P2
